Automatic matches of the figure's words to Homo sapiens gene names (unchecked): NOS2, TNF, STAT3, IL18, MUC2

Caption: Effect of plant-diet on the gut microbiome and intestinal homeostasis. A diet rich in plant-based foods results in high abundance of short-chain fatty acid (SCFA) producing bacteria in the gut lumen. High production of SCFAs by gut microbiome is strongly associated with pathogen suppression, mucus production, improved barrier function and immune tolerance (see Molecular Mechanisms of the Role of Plant-Based Diet in Cancer Protection). SCFAs induce a set of anti-inflammatory events via interaction with GPR41, GPR43, GPR109A receptors and MCT and SLC5A8 transporters that are expressed on the surface of intestinal epithelial cells and immune cells. 1) SCFAs bind GPR109A on the epithelial cell which leads to increase in TGF- β production, enhancing the differentiation of Treg cells, which leads to increase of immune tolerance in the gut. 2) SCFAs also bind to GPR43 inhibiting HDAC and NF- κB, resulting in decreased inflammation. 3) SCFAs bind to GPR41, inhibiting HDAC and MAPK signaling pathway, resulting in inhibition of proliferation. 4) SCFAs cross the epithelial cell barrier and reach lamina propria, where they induce cascade of anti-inflammatory reactions, regulating immune homeostasis in the lower bowel. In the lamina propria, SCFAs bind to macrophage (MQ cell) inhibiting HDAC, facilitating polarization of macrophages to M2-anti-inflammatory type, and increasing production of antimicrobial peptides (AMPs). 5) SCFAs bind to dendritic (DC) cell enhancing retinoic acid production, further facilitating production immunoglobulin A (IgA) and differentiation of Tregs. 6) SCFAs induce production of TGF- β and retinoic acid, causing B cells to stimulate production of IgA and facilitate plasma B cell differentiation. 7) SCFAs bind to GPR on T cells, initiating the production of IL-10, which increases Tregs pool, and inhibits expansion of T helper (Th) 17.
Paper: Dietary Patterns and Associated Microbiome Changes that Promote Oncogenesis. Shakhzada Ibragimova, et al. Front Cell Dev Biol. 2021;9:725821. PMC8633417, F1
Pathway figure: Dietary Patterns and Associated Microbiome Changes that Promote Oncogenesis
